MOH1 (SGD:S000000145)
Organism: Saccharomyces cerevisiae S288C
Type: Gene Ontology causal activity model

Annotated activities:
- MOH1 has no recorded biological process [no data found: GO_REF:0000015]
- MOH1 has zinc ion binding [automatically integrated combinatorial: PMID 30358795]
Other statements:
- MOH1 has no recorded location [no data found: GO_REF:0000015]